Pathway figure: Violacein biosynthetic pathway (a) and plasmid maps of the complete (b) and partial (c, d and e) operons for violacein biosynthesis
Paper: Antiplasmodial and trypanocidal activity of violacein and deoxyviolacein produced from synthetic operons. Elizabeth Bilsland, et al. BMC Biotechnol. 2018;18:22. PMC5896143, F1
Text mining of the figure suggests these Homo sapiens genes: AN, NOA1, TG, NDE1, ME1, MAL, BAD
Text mining of the figure suggests these Mus musculus genes: Noa1, Moo1, Ad, Pat, Hc, Tg, te, lt, oe, tp, Nde1, Me1, Mal, Bad
